# 2-C-methyl-D-erythritol 4-phosphate cytidylyltransferase (gene ISPD, UniProt C4Z312, HMDBP12187); also called 4-diphosphocytidyl-2C-methyl-D-erythritol synthase, MEP cytidylyltransferase, MCT

Organism: Lachnospira eligens ATCC 27750
EC: 2.7.7.60
Specific function: Catalyzes the formation of 4-diphosphocytidyl-2-C-methyl-D-erythritol from CTP and 2-C-methyl-D-erythritol 4-phosphate (MEP).
Domains: IspD (PF01128)

## Pathways
Biosynthesis of secondary metabolites (map01110); isopentenyl diphosphate biosynthesis via DXP pathway; Terpenoid backbone biosynthesis (map00900)

## Associated metabolites
2-C-Methyl-D-erythritol

## Gene Ontology
Biological process: terpenoid biosynthetic process; isopentenyl diphosphate biosynthetic process, methylerythritol 4-phosphate pathway
Molecular function: 2-C-methyl-D-erythritol 4-phosphate cytidylyltransferase activity

## References
PMID 19321416